Pathway figure: Metabolic pathway of K
Paper: Establishing an innovative carbohydrate metabolic pathway for efficient production of 2-keto-l-gulonic acid in Ketogulonicigenium robustum initiated by intronic promoters. Cai-Yun Wang, et al. Microb Cell Fact. 2018;17:81. PMC5960096, Fig. 3

Caption: Metabolic pathway of K. robustum SPU_B003. Left panel, the new XFP-PTA pathway; lower panel, the EMP, PPP, ED and TCA pathways; upper panel, 2-KGA pathway. The metabolites and the genes catalyzed by xfp/xfp2502 and pta/pta2145 are indicated by the bolded blue font. The absent gene (EC 2.7.1.11) is indicated by the dotted red arrow. The CO2 release reactions are indicated in bold green. Metabolite abbreviations: fructose 1,6-bisphosphate (FBP), 6-phosphogluconate (6PG), 2-keto-3-deoxy-6 phosphogluconic acid (KDPG), dihydroxyacetone phosphate (DHAP)
